Curated chemical-gene interactions, Comparative Toxicogenomics Database
Organism: Rattus norvegicus

The compound results in increased expression of mRNA:
- Mmp3, Plaur, Ptgs2, Tnfrsf12a (PMID 20688128)

The compound results in increased expression of protein:
- Ins1 (PMID 17026994)

The compound results in decreased activity of protein:
- Pgd (PMID 15558954)

Interactions in context:
- the compound inhibits the reaction [SLC22A5 protein results in increased uptake of Carnitine] (PMID 16928358)

Effects on cell and tissue processes:
- the compound results in increased histamine secretion mediated by immunoglobulin, in Serum (PMID 17026994)
- the compound affects spermatogenesis, in Testis (PMID 7861548)

Compound: Ofloxacin (MeSH D015242)
